ceramide degradation (generic)

Organisms with evidence: Arabidopsis thaliana col, Oryza sativa Japonica Group cultivar Nipponbare
Source: MetaCyc

Reaction steps:
1. a ceramide + H2O => a sphingoid base + a fatty acid (EC 3.5.1.23; RXN-11375)
   enzyme: ceramidase [Oryza sativa], encoded by Os01g43520 (Os01g0624000); located in endoplasmic reticulum, Golgi apparatus
2. a sphingoid base + ATP => a sphingoid 1-phosphate + ADP + H+ (EC 2.7.1.91; RXN-11376)
   enzyme: sphingoid base kinase [Arabidopsis thaliana], encoded by SPHK1 (At4g21540)
3. a sphingoid 1-phosphate => O-phosphoethanolamine + an aldehyde (RXN-11377)
   enzyme: sphingoid 1-phosphate lyase [Arabidopsis thaliana], encoded by At1G27980 (At1g27980); located in endoplasmic reticulum membrane

Genes (3): Os01g43520, SPHK1, At1G27980

Identifier: PWY-6483
Pathway class: Ceramide and Sphingolipid Recycling and Degradation
Expected taxonomic range: Viridiplantae; Opisthokonta
References: PMID 18547394, 20028469, 17635905

Summary:
General Background

Sphingolipids are ubiquitous cell components present in eukaryotes and bacteria. A sphingolipid molecule is typically composed of a long-chain base (LCB, also known as sphingoid base), an amide linked fatty acyl chain, and a polar head. Ceramides (without a polar head group), glycosylceramides, and glycosylinositolphosphoceramides (GIPCs) are the predominant plant sphingolipids. Sphingomyelin, with phosphocholine as the polar head group, is the major sphingolipid in animals. Yeast contains predominantly inositolphosphoceramides (reviewed in [PMID 20028469].

Some physiological roles of sphingolipids have been determined. Ceramides have been well known as inducers of programmed cell death in animal cells, and the same role was evidenced in plants (reviewed in [PMID 20028469]). In plants, GIPCs are involved in maintaining Golgi and ER integrity, in symbiosis, and function as GPI anchors for proteins (reviewed in [PMID 20028469]). Glycosylsphingolipids play roles in increasing plasma membrane stability, reducing ion permeability and pathogenesis. They were also implicated in chilling and freezing tolerance, as well as drought tolerance in plants (reviewed in [PMID 20028469]). Free LCBs (sphingoids) and phosphorylated LCBs (LCB-Ps, sphingoid 1-phosphates) were implicated as mediators of cellular responses. Like ceramides, LCBs were shown to promote programmed cell death in mammalian and plant cells. LCB-Ps were shown to be signaling intermediates in various cellular responses such as proliferation, differentiation, and cytoskeleton organization (reviewed in [PMID 20028469]).

About This Pathway

Ceramides are degraded by ceramidases. Ceramidases hydrolyze the N-acyl linkage between the long chain bases and the fatty acyl moieties. Ceramidases have been well characterized from human, yeast and a number of other organisms. The only characterized plant ceramidase is a rice ceramidase which however did not act with any of the predominant plant ceramides in vitro [PMID 18547394]. Expressing the rice ceramidase in a yeast mutant increased the yeast endogenous phytoceramide level, which indicated a reverse ceramidase activity of the rice enzyme. The in planta role of this plant ceramidase is unclear. Free long chain bases liberated from ceramides are further degraded into corresponding aldehydes and a phosphorylethanolamine via the intermediate long chain base 1-phosphates.
